MNXR115793: Cypridina-luciferin 2-monooxygenase

Reaction: CO2 (MNXM13) + oxidized Cypridina luciferin (MNXM4071) + hnu (MNXM517) = Cypridina luciferin (MNXM3958) + O2 (MNXM735438)
Not balanced or not checked.
Compounds:
- CO2 (MNXM13; chebi:16526), CO2, charge 0, SMILES O=C=O
- oxidized Cypridina luciferin (MNXM4071; chebi:58059), C21H28N7O, charge 1, SMILES CC[C@H](C)C(=O)NC1=C(CCCNC(N)=[NH2+])N=C(C2=CNC3=C2C=CC=C3)C=N1
- hnu (MNXM517; chebi:30212)
- Cypridina luciferin (MNXM3958; chebi:58006), C22H28N7O, charge 1, SMILES CC[C@H](C)C1=NC2=C(CCCNC(N)=[NH2+])NC(C3=CNC4=CC=CC=C43)=CN2C1=O
- O2 (MNXM735438; chebi:15379), O2, charge 0, SMILES O=O
EC numbers: 1.13.12.6 (Cypridina-luciferin 2-monooxygenase)

The same reaction in each source database:
- MetaCyc CYPRIDINA-LUCIFERIN-2-MONOOXYGENASE-RXN: Cypridina luciferin + dioxygen => hν + Cypridina oxyluciferin + CO2
- Rhea 22760: Cypridina luciferin + O2 = oxidized Cypridina luciferin + hnu + CO2
